Pathway figure: Differential expression genes and functional classification of YMΔRS09735/RS09740 mutant strain
Paper: A Novel RAYM_RS09735/RAYM_RS09740 Two-Component Signaling System Regulates Gene Expression and Virulence in Riemerella anatipestifer. Ying Wang, et al. Front Microbiol. 2017;8:688. PMC5399024, F5

Caption: Differential expression genes and functional classification of YMΔRS09735/RS09740 mutant strain. (A) RNASeq analysis was performed to identify differentially expressed genes in mutant strain YMΔRS09735/RS09740. (B) RAYM_RS09740 in KEGG pathway from RNASeq analysis.
